Cephaeline (cpd06285) in ModelSEED biochemistry

formula C28H40N2O4, charge 2, mass 466.0; SMILES CC[C@H]1C[NH+]2CCc3cc(OC)c(OC)cc3[C@@H]2C[C@@H]1C[C@H]1[NH2+]CCc2cc(O)c(OC)cc21; InChIKey DTGZHCFJNDAHEN-OZEXIGSWSA-P

KEGG C09390; MetaCyc CPD-14816

Formed in:
- S-Adenosyl-L-methionine + 7'-O-demethylcephaeline <=> S-Adenosyl-homocysteine + H+ + Cephaeline (rxn45747)
Consumed in:
- Cephaeline => Protoemetine (rxn04122)
- S-Adenosyl-L-methionine + Cephaeline <=> S-Adenosyl-homocysteine + H+ + Emetine (rxn40613, EC 2.1.1.-)